2E-5Z-tetradeca-2-5-dienoyl-ACPs (cpd36712) in ModelSEED biochemistry

formula C25H47N2O8PRS, charge -2; SMILES *[NH2+][C@@H](COP(=O)([O-])OCC(C)(C)[C@@H](O)C(=O)NCCC(=O)NCCSC(=O)/C=C/C/C=C\CCCCCCCC)C(*)=O

Synonyms: a (2E,5Z)-tetradeca-2,5-dienoyl-[acp]

MetaCyc 2E-5Z-tetradeca-2-5-dienoyl-ACPs

Formed in:
- 3R-5Z-3-hydroxy-tetradec-5-enoyl-ACPs <=> H2O + 2E-5Z-tetradeca-2-5-dienoyl-ACPs (rxn44044)
- NAD + 5Z-tetradec-5-enoyl-ACPs <=> NADH + H+ + 2E-5Z-tetradeca-2-5-dienoyl-ACPs (rxn45997)